(R)-2-(4-chloro-2-dichlorophenoxy)propanoate,2-oxoglutarate:oxygen oxidoreductase (pyruvate-forming)
KEGG reaction R10542

[Equation]
(R)-(2,4-Dichlorophenoxy)propanoate + 2-Oxoglutarate + Oxygen <=> 2,4-Dichlorophenol + Pyruvate + Succinate + CO2

[Compounds]
* Oxygen (C00007, O2)
* CO2 (C00011, CO2)
* Pyruvate (C00022, C3H4O3)
* 2-Oxoglutarate (C00026, C5H6O5)
* Succinate (C00042, C4H6O4)
* 2,4-Dichlorophenol (C02625, C6H4Cl2O)
* (R)-(2,4-Dichlorophenoxy)propanoate (C20685, C9H8Cl2O3)

[Substrate-product pairs]
* 2,4-Dichlorophenol / (R)-(2,4-Dichlorophenoxy)propanoate (RC03192)
* Pyruvate / (R)-(2,4-Dichlorophenoxy)propanoate (RC03193)

[Enzymes]
* (R)-dichlorprop dioxygenase (2-oxoglutarate) (EC 1.14.11.44)

[Cross-references]
* RHEA: 37826
